Richter Syndrome: From Molecular Pathogenesis to Druggable Targets
Richter Syndrome: From Molecular Pathogenesis to Druggable Targets. Samir Mouhssine, et al. Cancers (Basel). 2022 Oct;14(19):4644. PMC9563287, F1

Molecular pathway alterations in DLBCL-type RS. The pathogenesis of DLBCL-type RS is due to the dysregulation of multiple molecular pathways due to genetic lesions of proto-oncogenes and tumor suppressor genes, stereotyped B-cell receptor (BCR) configuration, and BCR signaling alterations; these lead to the enhanced cell survival and proliferation typical of DLBCL-type RS cells. Inhibition of apoptosis may also be involved. BTK, Bruton tyrosine kinase; PI3K, phosphatidylinositol-3 kinase; PLCγ2, phospholipase C gamma 2; XPO1, exportin 1. Image created with Biorender.com (accessed on 4 August 2022).

Text mining of the figure suggests these Homo sapiens genes: NOTCH1, BCR, BTK, TP53, PLCG2, XPO1
